decamethonium
Bos taurus, Comparative Toxicogenomics Database, MeSH C033019

Interactions in context:
- decamethonium inhibits the reaction [epibatidine binds to [CHRNA3 protein binds to CHRNB4 protein]] (PMID 12770692)
